Cytochrome b (gene CYTB, UniProt B1NZR2, BMDBP01499)

Organism: Bos taurus
Type: enzyme
General function: Energy production and conversion
Specific function: Component of the ubiquinol-cytochrome c reductase complex (complex III or cytochrome b-c1 complex) that is part of the mitochondrial respiratory chain. The b-c1 complex mediates electron transfer from ubiquinol to cytochrome c. Contributes to the generation of a proton gradient across the mitochondrial membrane that is then used for ATP synthesis.

Associated metabolites:
Iron; Heme